A KEGG reference pathway (all organisms)

## Reaction sequence 1
1) L-Glutamate => 4-Aminobutanoate. Reaction R00261: L-Glutamate <=> 4-Aminobutanoate + CO2 [EC 4.1.1.15]. Catalysed by glutamate decarboxylase (gadB, gadA, K01580). Genes: human GAD1, GAD2; budding yeast GAD1; Arabidopsis GAD2, GAD3, GAD4, GAD5, GAD; E. coli gadB, gadA.
2) 4-Aminobutanoate <=> Succinate semialdehyde. Reaction R01648: 4-Aminobutanoate + 2-Oxoglutarate <=> Succinate semialdehyde + L-Glutamate [EC 2.6.1.19]. Catalysed by 4-aminobutyrate aminotransferase (puuE, K00823); 4-aminobutyrate aminotransferase / (S)-3-amino-2-methylpropionate transaminase / 5-aminovalerate transaminase (gabT, K07250); 4-aminobutyrate aminotransferase / (S)-3-amino-2-methylpropionate transaminase (ABAT, K13524); 5-aminovalerate/4-aminobutyrate aminotransferase (davT, gabT, K14268). Genes: human ABAT; budding yeast UGA1; E. coli puuE, gabT. Alternatively: Reaction R10178: 4-Aminobutanoate + Pyruvate <=> Succinate semialdehyde + L-Alanine [EC 2.6.1.96]. Catalysed by 4-aminobutyrate---pyruvate transaminase (POP2, K16871). Genes: Arabidopsis POP2.
3) Succinate semialdehyde => Succinate. Reaction R00713: Succinate semialdehyde + NAD+ + H2O <=> Succinate + NADH + H+ [EC 1.2.1.16, 1.2.1.24]. Catalysed by succinate-semialdehyde dehydrogenase / glutarate-semialdehyde dehydrogenase (gabD, K00135); succinate-semialdehyde dehydrogenase (ALDH5A1, K00139); succinate-semialdehyde dehydrogenase (sad, K08324); succinate-semialdehyde dehydrogenase, mitochondrial (SSADH, K17761). Genes: human ALDH5A1; budding yeast UGA2; Arabidopsis ALDH5F1; E. coli gabD, sad. Alternatively: Reaction R00714: Succinate semialdehyde + NADP+ + H2O <=> Succinate + NADPH + H+ [EC 1.2.1.16, 1.2.1.79]. Catalysed by succinate-semialdehyde dehydrogenase / glutarate-semialdehyde dehydrogenase (gabD, K00135); succinate-semialdehyde dehydrogenase (sad, K08324). Genes: budding yeast UGA2; E. coli gabD, sad.

## Further reactions
- L-Glutamate <=> Ammonia + 2-Oxoglutarate. Reaction R00243: L-Glutamate + NAD+ + H2O <=> 2-Oxoglutarate + Ammonia + NADH + H+ [EC 1.4.1.14, 1.4.1.2, 1.4.1.3]. Catalysed by glutamate dehydrogenase (gudB, rocG, K00260); glutamate dehydrogenase (NAD(P)+) (GLUD1_2, gdhA, K00261); glutamate dehydrogenase (GDH2, K15371). Genes: human GLUD1, GLUD2; budding yeast GDH2; Arabidopsis GDH3, GDH2, GDH1.
- L-Glutamine + 2-Oxoglutarate => L-Glutamate. Reaction R00093: 2 L-Glutamate + NAD+ <=> L-Glutamine + 2-Oxoglutarate + NADH + H+ [EC 1.4.1.14]. Catalysed by glutamate synthase (NADH) (GLT1, K00264). Genes: budding yeast GLT1; Arabidopsis GLT1.
- L-Glutamate <=> Ammonia + 2-Oxoglutarate. Reaction R00248: L-Glutamate + NADP+ + H2O <=> 2-Oxoglutarate + Ammonia + NADPH + H+ [EC 1.4.1.13, 1.4.1.3, 1.4.1.4]. Catalysed by glutamate dehydrogenase (NAD(P)+) (GLUD1_2, gdhA, K00261); glutamate dehydrogenase (NADP+) (gdhA, K00262); glutamate synthase (NADPH) large chain (gltB, K00265); glutamate synthase (NADPH) small chain (gltD, K00266). Genes: human GLUD1, GLUD2; budding yeast GDH3, GDH1; Arabidopsis GDH3, GDH2, GDH1, AT1G51720; E. coli gdhA, gltB, gltD.
- L-Glutamine + 2-Oxoglutarate => L-Glutamate. Reaction R00114: 2 L-Glutamate + NADP+ <=> L-Glutamine + 2-Oxoglutarate + NADPH + H+ [EC 1.4.1.13]. Catalysed by glutamate synthase (NADPH) large chain (gltB, K00265); glutamate synthase (NADPH) small chain (gltD, K00266). Genes: E. coli gltB, gltD.
- L-Glutamate => L-Glutamine. Reaction R00253: ATP + L-Glutamate + Ammonia <=> ADP + Orthophosphate + L-Glutamine [EC 6.3.1.2]. Catalysed by glutamine synthetase (glnA, GLUL, K01915). Genes: human GLUL; budding yeast GLN1; Arabidopsis GLN1;5, GSR2, GLN1.3, GLN1;4, GS2, GSR_1; E. coli glnA.
- L-Glutamine => Ammonia + L-Glutamate. Reaction R00256: L-Glutamine + H2O <=> L-Glutamate + Ammonia [EC 1.4.1.13, 1.4.1.14, 1.4.7.1, 2.6.1.123, 2.6.1.85, 3.5.1.2, 3.5.1.38, 4.3.2.10, 4.3.3.6, 6.3.4.2, 6.3.5.13, 6.3.5.2, 6.3.5.4, 6.3.5.5]. Catalysed by glutaminase (glsA, GLS, K01425); carbamoyl-phosphate synthase (K01954); carbamoyl-phosphate synthase large subunit (carB, CPA2, K01955); carbamoyl-phosphate synthase small subunit (carA, CPA1, K01956); glutamin-(asparagin-)ase (aspQ, ansB, K05597); carbamoyl-phosphate synthase / aspartate carbamoyltransferase / dihydroorotase (CAD, K11540); carbamoyl-phosphate synthase / aspartate carbamoyltransferase (URA2, K11541); phosphoribosylformylglycinamidine synthase subunit PurQ / glutaminase (purQ, K23265). Genes: human GLS2, GLS, CAD; budding yeast CPA2, CPA1, URA2; Arabidopsis CARB, CARA; E. coli glsA, glsB, carB, carA.
- Ammonia => Carbamoyl phosphate. Reaction R00149: 2 ATP + Ammonia + CO2 + H2O <=> 2 ADP + Orthophosphate + Carbamoyl phosphate [EC 6.3.4.16]. Catalysed by carbamoyl-phosphate synthase (ammonia) (CPS1, K01948). Genes: human CPS1.
- L-Glutamine => Carbamoyl phosphate. Reaction R00575: 2 ATP + L-Glutamine + HCO3- + H2O <=> 2 ADP + Orthophosphate + L-Glutamate + Carbamoyl phosphate [EC 6.3.5.5]. Catalysed by carbamoyl-phosphate synthase (K01954); carbamoyl-phosphate synthase large subunit (carB, CPA2, K01955); carbamoyl-phosphate synthase small subunit (carA, CPA1, K01956); carbamoyl-phosphate synthase / aspartate carbamoyltransferase / dihydroorotase (CAD, K11540); carbamoyl-phosphate synthase / aspartate carbamoyltransferase (URA2, K11541). Genes: human CAD; budding yeast CPA2, CPA1, URA2; Arabidopsis CARB, CARA; E. coli carB, carA.
- L-Glutamine => 2-Oxoglutaramate. Reaction R00576: L-Glutamine + Pyruvate <=> 2-Oxoglutaramate + L-Alanine [EC 2.6.1.15]. Enzyme: glutamine---pyruvate transaminase.
- 2-Oxoglutaramate => 2-Oxoglutarate. Reaction R00269: 2-Oxoglutaramate + H2O <=> 2-Oxoglutarate + Ammonia [EC 3.5.1.111, 3.5.1.3]. Catalysed by 2-oxoglutaramate amidase (nit, K08590); omega-amidase (NIT2, yafV, K13566). Genes: human NIT2; budding yeast NIT3; Arabidopsis AT5G12040; E. coli yafV.
- L-Glutamine => D-Glucosamine 6-phosphate. Reaction R00768: L-Glutamine + D-Fructose 6-phosphate <=> L-Glutamate + D-Glucosamine 6-phosphate [EC 2.6.1.16]. Catalysed by glutamine---fructose-6-phosphate transaminase (isomerizing) (glmS, GFPT, K00820). Genes: human GFPT1, GFPT2; budding yeast GFA1, YMR084W; Arabidopsis GFAT; E. coli glmS.
- L-Glutamine => 5-Phosphoribosylamine. Reaction R01072: 5-Phosphoribosylamine + Diphosphate + L-Glutamate <=> L-Glutamine + 5-Phospho-alpha-D-ribose 1-diphosphate + H2O [EC 2.4.2.14]. Catalysed by amidophosphoribosyltransferase (purF, PPAT, K00764). Genes: human PPAT; budding yeast ADE4; Arabidopsis ASE1, ASE2, ASE3; E. coli purF.
- (S)-1-Pyrroline-5-carboxylate <=> L-Glutamate. Reaction R00707: (S)-1-Pyrroline-5-carboxylate + NAD+ + 2 H2O <=> L-Glutamate + NADH + H+ [EC 1.2.1.88]. Catalysed by 1-pyrroline-5-carboxylate dehydrogenase (K00294); RHH-type transcriptional regulator, proline utilization regulon repressor / proline dehydrogenase / delta 1-pyrroline-5-carboxylate dehydrogenase (putA, K13821). Genes: human ALDH4A1; budding yeast PUT2; Arabidopsis ALDH12A1; E. coli putA.
- (S)-1-Pyrroline-5-carboxylate <=> L-Glutamate. Reaction R00708: (S)-1-Pyrroline-5-carboxylate + NADP+ + 2 H2O <=> L-Glutamate + NADPH + H+ [EC 1.2.1.88]. Catalysed by 1-pyrroline-5-carboxylate dehydrogenase (K00294); RHH-type transcriptional regulator, proline utilization regulon repressor / proline dehydrogenase / delta 1-pyrroline-5-carboxylate dehydrogenase (putA, K13821). Genes: human ALDH4A1; budding yeast PUT2; Arabidopsis ALDH12A1; E. coli putA.
- Citrate => beta-Citryl-L-glutamate. Reaction R10677: ATP + Citrate + L-Glutamate <=> ADP + Orthophosphate + beta-Citryl-L-glutamate [EC 6.3.1.17]. Catalysed by beta-citrylglutamate/N-acetylaspartylglutamate synthase (RIMKLB, NAAGS-I, K18310). Genes: human RIMKLB.
- L-Alanine <=> Pyruvate. Reaction R00258: L-Alanine + 2-Oxoglutarate <=> Pyruvate + L-Glutamate [EC 2.6.1.2]. Catalysed by alanine transaminase (GPT, ALT, K00814); alanine-synthesizing transaminase (alaA, K14260); glutamate--glyoxylate aminotransferase (GGAT, K14272). Genes: human GPT, GPT2; budding yeast ALT2, ALT1; Arabidopsis AlaAT1, ALAAT2, GGT1, AOAT2; E. coli alaA.
- Pyruvate => L-Alanine. Reaction R00396: L-Alanine + NAD+ + H2O <=> Pyruvate + Ammonia + NADH + H+ [EC 1.4.1.1]. Catalysed by alanine dehydrogenase (ald, K00259); alanine dehydrogenase (ala, K19244).
- L-Alanine => Pyruvate. Reaction R00369: L-Alanine + Glyoxylate <=> Pyruvate + Glycine [EC 2.6.1.44, 2.6.1.-]. Catalysed by alanine-glyoxylate transaminase / (R)-3-amino-2-methylpropionate-pyruvate transaminase (AGXT2, K00827); alanine-glyoxylate transaminase / serine-glyoxylate transaminase / serine-pyruvate transaminase (AGXT, K00830); glutamate--glyoxylate aminotransferase (GGAT, K14272). Genes: human AGXT2, AGXT; budding yeast AGX1; Arabidopsis AGT3, PYD4, AGT2, AGT, GGT1, AOAT2.
- L-Alanine <=> Pyruvate. Reaction R00400: L-Alanine + Oxaloacetate <=> Pyruvate + L-Aspartate [EC 2.6.1.12]. Enzyme: alanine---oxo-acid transaminase.
- 2-Oxosuccinamate => Oxaloacetate. Reaction R00348: 2-Oxosuccinamate + H2O <=> Oxaloacetate + Ammonia [EC 3.5.1.3]. Catalysed by omega-amidase (NIT2, yafV, K13566). Genes: human NIT2; budding yeast NIT3; Arabidopsis AT5G12040; E. coli yafV.
- L-Aspartate <=> Oxaloacetate. Reaction R00355: L-Aspartate + 2-Oxoglutarate <=> Oxaloacetate + L-Glutamate [EC 2.6.1.1]. Catalysed by aspartate aminotransferase, chloroplastic (ASP5, K00811); aspartate aminotransferase (aspB, K00812); aspartate aminotransferase (aspC, K00813); aspartate aminotransferase (yhdR, K11358); aspartate aminotransferase, cytoplasmic (GOT1, AAT2, K14454); aspartate aminotransferase, mitochondrial (GOT2, K14455). Genes: human GOT1L1, GOT1, GOT2; budding yeast AAT2, AAT1; Arabidopsis ASP5, ASP4, ASP3, ASP2, ASP1; E. coli aspC.
- L-Aspartate => Oxaloacetate. Reaction R00357: L-Aspartate + H2O + Oxygen <=> Oxaloacetate + Ammonia + Hydrogen peroxide [EC 1.4.3.16, 1.4.3.2]. Catalysed by L-aspartate oxidase (nadB, K00278); L-amino-acid oxidase (IL4I1, K03334). Genes: human IL4I1; Arabidopsis AO; E. coli nadB.
- D-Aspartate => Oxaloacetate. Reaction R00359: D-Aspartate + H2O + Oxygen <=> Oxaloacetate + Ammonia + Hydrogen peroxide [EC 1.4.3.1, 1.4.3.15]. Catalysed by D-aspartate oxidase (DDO, K00272). Genes: human DDO.
- L-Aspartate => L-Alanine. Reaction R00397: L-Aspartate <=> L-Alanine + CO2 [EC 4.1.1.12]. Catalysed by aspartate 4-decarboxylase (asdA, K09758).
- L-Aspartate => L-Asparagine. Reaction R00483: ATP + L-Aspartate + Ammonia <=> AMP + Diphosphate + L-Asparagine [EC 6.3.1.1, 6.3.5.4]. Catalysed by aspartate--ammonia ligase (asnA, K01914). Genes: E. coli asnA.
- L-Asparagine => L-Aspartate. Reaction R00485: L-Asparagine + H2O <=> L-Aspartate + Ammonia [EC 3.5.1.1, 3.5.1.38, 3.5.5.4]. Catalysed by L-asparaginase (ansA, ansB, K01424); glutamin-(asparagin-)ase (aspQ, ansB, K05597); L-asparaginase / beta-aspartyl-peptidase (ASRGL1, iaaA, K13051). Genes: human ASRGL1; budding yeast ASP1, ASP3-1, ASP3-2, ASP3-3, ASP3-4; Arabidopsis ASPGB1, ASPGA1; E. coli ansA, ansB, iaaA.
- L-Aspartate => N-Acetyl-L-aspartate. Reaction R00487: Acetyl-CoA + L-Aspartate <=> CoA + N-Acetyl-L-aspartate [EC 2.3.1.17]. Catalysed by aspartate N-acetyltransferase (NAT8L, K18309). Genes: human ASPNAT.
- N-Acetyl-L-aspartate => L-Aspartate. Reaction R00488: N-Acetyl-L-aspartate + H2O <=> Acetate + L-Aspartate [EC 3.5.1.15]. Catalysed by aspartoacylase (ASPA, aspA, K01437). Genes: human ASPA, ACY3.
- L-Aspartate => Fumarate. Reaction R00490: L-Aspartate <=> Fumarate + Ammonia [EC 4.3.1.1]. Catalysed by aspartate ammonia-lyase (aspA, K01744). Genes: E. coli aspA.
- Reaction R00491: L-Aspartate <=> D-Aspartate [EC 5.1.1.13]. Catalysed by aspartate racemase (racD, K01779).
- L-Aspartate <=> L-Asparagine. Reaction R00578: ATP + L-Aspartate + L-Glutamine + H2O <=> AMP + Diphosphate + L-Asparagine + L-Glutamate [EC 6.3.5.4]. Catalysed by asparagine synthase (glutamine-hydrolysing) (asnB, ASNS, K01953). Genes: human ASNS; budding yeast ASN2, ASN1; Arabidopsis ASN1, ASN3, ASN2; E. coli asnB.
- L-Asparagine => 2-Oxosuccinamate. Reaction R01346: L-Asparagine + 2-Oxo acid <=> 2-Oxosuccinamate + L-Amino acid [EC 2.6.1.14]. Catalysed by asparagine---oxo-acid transaminase (K22457).
- L-Aspartate => N6-(1,2-Dicarboxyethyl)-AMP. Reaction R01135: GTP + IMP + L-Aspartate <=> GDP + Orthophosphate + N6-(1,2-Dicarboxyethyl)-AMP [EC 6.3.4.4]. Catalysed by adenylosuccinate synthase (purA, ADSS, K01939). Genes: human ADSS1, ADSS2; budding yeast ADE12; Arabidopsis ADSS; E. coli purA.
- N6-(1,2-Dicarboxyethyl)-AMP => Fumarate. Reaction R01083: N6-(1,2-Dicarboxyethyl)-AMP <=> Fumarate + AMP [EC 4.3.2.2]. Catalysed by adenylosuccinate lyase (purB, ADSL, K01756). Genes: human ADSL; budding yeast ADE13; Arabidopsis AT1G36280, AT4G18440; E. coli purB.
- L-Aspartate => N-Carbamoyl-L-aspartate. Reaction R01397: Carbamoyl phosphate + L-Aspartate <=> Orthophosphate + N-Carbamoyl-L-aspartate [EC 2.1.3.2]. Catalysed by aspartate carbamoyltransferase (pyrBI, K00608); aspartate carbamoyltransferase catalytic subunit (pyrB, PYR2, K00609); aspartate carbamoyltransferase regulatory subunit (pyrI, K00610); carbamoyl-phosphate synthase / aspartate carbamoyltransferase / dihydroorotase (CAD, K11540); carbamoyl-phosphate synthase / aspartate carbamoyltransferase (URA2, K11541). Genes: human CAD; budding yeast URA2; Arabidopsis PYRB; E. coli pyrB, pyrI.
- N-Carbamoyl-L-aspartate => L-Aspartate. Reaction R00484: N-Carbamoyl-L-aspartate + H2O <=> L-Aspartate + CO2 + Ammonia [EC 3.5.1.7]. Enzyme: ureidosuccinase.
- L-Aspartate => N-(L-Arginino)succinate. Reaction R01954: ATP + L-Citrulline + L-Aspartate <=> AMP + Diphosphate + N-(L-Arginino)succinate [EC 6.3.4.5]. Catalysed by argininosuccinate synthase (argG, ASS1, K01940). Genes: human ASS1; budding yeast ARG1; Arabidopsis AT4G24830; E. coli argG.
- N-(L-Arginino)succinate => Fumarate. Reaction R01086: N-(L-Arginino)succinate <=> Fumarate + L-Arginine [EC 4.3.2.1]. Catalysed by argininosuccinate lyase (argH, ASL, K01755); argininosuccinate lyase / amino-acid N-acetyltransferase (argHA, K14681). Genes: human ASL; budding yeast ARG4; Arabidopsis AT5G10920; E. coli argH.
- N-Acetyl-L-aspartate => N-Acetylaspartylglutamate. Reaction R10678: ATP + N-Acetyl-L-aspartate + L-Glutamate <=> ADP + Orthophosphate + N-Acetylaspartylglutamate [EC 6.3.2.41, 6.3.2.42]. Catalysed by beta-citrylglutamate/N-acetylaspartylglutamate synthase (RIMKLB, NAAGS-I, K18310); N-acetylaspartylglutamate/N-acetylaspartylglutamylglutamate synthase (RIMKLA, NAAGS-II, K18311). Genes: human RIMKLB, RIMKLA.
- N-Acetylaspartylglutamate => N-Acetyl-L-aspartate. Reaction R10687: N-Acetylaspartylglutamate + H2O <=> N-Acetyl-L-aspartate + L-Glutamate [EC 3.4.17.21]. Catalysed by glutamate carboxypeptidase II (folate hydrolase 1) (FOLH1, GCPII, K14592). Genes: human FOLH1.
- N-Acetylaspartylglutamate => N-Acetylaspartylglutamylglutamate. Reaction R10693: ATP + N-Acetylaspartylglutamate + L-Glutamate <=> ADP + Orthophosphate + N-Acetylaspartylglutamylglutamate [EC 6.3.2.42]. Catalysed by N-acetylaspartylglutamate/N-acetylaspartylglutamylglutamate synthase (RIMKLA, NAAGS-II, K18311). Genes: human RIMKLA.
- N-Acetylaspartylglutamylglutamate => N-Acetylaspartylglutamate. Reaction R10688: N-Acetylaspartylglutamylglutamate + H2O <=> N-Acetylaspartylglutamate + L-Glutamate [EC 3.4.17.21]. Catalysed by glutamate carboxypeptidase II (folate hydrolase 1) (FOLH1, GCPII, K14592). Genes: human FOLH1.

The pathway described above: Alanine, aspartate and glutamate metabolism
KEGG reference pathway map00250
Class: Metabolism > Amino acid metabolism

## Modules
- GABA (gamma-Aminobutyrate) shunt (M00027)
- Methylaspartate cycle (M00740)

## Related pathways
- Glycolysis / Gluconeogenesis (map00010)
- Citrate cycle (TCA cycle) (map00020)
- Arginine biosynthesis (map00220)
- Purine metabolism (map00230)
- Pyrimidine metabolism (map00240)
- Glycine, serine and threonine metabolism (map00260)
- Monobactam biosynthesis (map00261)
- Lysine biosynthesis (map00300)
- Arginine and proline metabolism (map00330)
- Histidine metabolism (map00340)
- beta-Alanine metabolism (map00410)
- Cyanoamino acid metabolism (map00460)
- D-Amino acid metabolism (map00470)
- Glutathione metabolism (map00480)
- Amino sugar and nucleotide sugar metabolism (map00520)
- Pyruvate metabolism (map00620)
- Glyoxylate and dicarboxylate metabolism (map00630)
- Butanoate metabolism (map00650)
- C5-Branched dibasic acid metabolism (map00660)
- Nicotinate and nicotinamide metabolism (map00760)
- Pantothenate and CoA biosynthesis (map00770)
- Porphyrin metabolism (map00860)
- Nitrogen metabolism (map00910)

## Cross-references
- GO: 0006522 0006531 0006536

## References
- Nishizuka Y et al. [Cellular Functions and Metabolic Maps] (In Japanese) Tokyo Kagaku Dojin (1997)
- Wu G. Intestinal mucosal amino acid catabolism. J Nutr 128:1249-52 (1998) PMID:9687539
